SynGO synapse annotation of Grm7
GO-CAM causal activity model. Organism: Rattus norvegicus.
Rationale: Figure 1c,d,e: Super-resolution imaging of hippocampal neuronal cultures showed anti-mGluR7 (GRM7) co-localized with Bassoon (BSN). Figure 2,S2: Fluorescence recovery after photobleaching (FRAP) experiments showed surface-expressed mGluR7 was immobile and enriched in presynaptic boutons. A model for mGluRs 2 and 7 is proposed in Figure 6. Based on the known transmembrane topology of the protein, the "integral component of ... membrane" term was chosen.. Experimental description: M&M: "Dissociated hippocampal cultures from embryonic day 18 (E18) Wistar rat (Janvier Labs) brains of both genders were prepared as described previously" antibody: rabbit anti-mGluR7 (1:100 dilution, Merck Millipore, #07-239, RRID AB_310459)
Gene products: Grm7

Annotated activities:
1. activity of Grm7 [cell-based assay, fluorescence recovery after photobleaching, immunodetection assay, knockout, super-resolution microscopy: PMID 35511883]
   occurs in: presynaptic active zone membrane (part of hippocampal formation) [PMID 35511883]